Caption: An overview of Wnt-5a signalling. (A) Wnt-5a can activate PCP through a process dependent on Roh A and possibly Roh B leading to the control of cellular movement. (B) Wnt-5a uses numerous signalling molecules leading to the release of Ca2+ resulting in various cellular effects including cell movement and inhibition of the canonical Wnt signalling pathway. (C) Wnt-5a can bind the ROR-2 receptor activating JNK and the cytoskeleton as well as inhibiting β-catenin/TCF dependent transcription. (D) Wnt-5a can inhibit β-catenin/TCF-dependent transcription through Shia-1. (E) In the presence of FZ4 and LRP-5, Wnt-5a can activate β-catenin/TCF-dependent transcription. (F) Wnt-5a can activate PKA, which in turn can inhibit GSK-β to promote β-catenin/TCF-dependent transcription. Figure adapted from ).
Paper: The opposing roles of Wnt-5a in cancer. S L McDonald, et al. Br J Cancer. 2009 Jul 21;101(2):209-214. PMC2720208, F1
Pathway figure: An overview of Wnt-5a signalling
